MNXR114268: reaction in the MetaNetX namespace

Reaction: Reduced acceptor (MNXM1102419) + benzoyl-CoA (MNXM1363941) = cyclohexa-1,5-diene-1-carbonyl-CoA (MNXM1657) + Acceptor (MNXM8975)
Not balanced or not checked.
EC numbers: 1.3.-.-

The same reaction in each source database:
- KEGG R10961: Benzoyl-CoA + Reduced acceptor <=> Cyclohexa-1,5-diene-1-carbonyl-CoA + Acceptor
